EC 3.4.22.67: zingipain (BRENDA)
Reaction: preferential cleavage of peptides with a proline residue at the P2 position
Class: Hydrolases > Acting on peptide bonds (peptidases) > Cysteine endopeptidases
Synonyms: Bgp, C01.017, cysteine proteinase GP-II, F50, ginger protease, ginger protease II, GP-II, zingibain

Protein in Zingiber officinale: P82474 [Choi K.H.; Laursen R.A. 2000]; studied in [Choi 1999, Dai 2003, Laursen 2004, Adulyatham 2005, Rungsaeng 2013, Gagaoua 2015, Gagaoua 2016, Zheng 2018, Balaraman 2019]; from Malaysia [Nafi 2013]; var. Bentong, from Malaysia [Nafi 2014]
Substrates and products in Zingiber officinale: enzyme prefers to cleave peptide bonds at which Pro is in the P2 position [Choi K.H.; Laursen R.A. 2000, Choi 1999, Dai 2003]; acetoacetate decarboxylase + H2O -> ? [Laursen 2004]; Bovine serum albumin + H2O -> ? [Laursen 2004]; casein + H2O -> ? [Laursen 2004, Gagaoua 2016, Balaraman 2019]; Collagen + H2O -> ? [Laursen 2004]; Gelatin + H2O -> ? [Laursen 2004, Rungsaeng 2013]; Lysozyme + H2O -> ? [Laursen 2004]; initial cleavage is at peptide bonds with P2 Pro [Laursen 2004]; Myoglobin + H2O -> ? [Laursen 2004]; azocasein + H2O -> ? [Adulyatham 2005, Rungsaeng 2013, Nafi 2013, Nafi 2014]; bovine casein + H2O -> ? [Gagaoua 2015]
Metals and ions in Zingiber officinale: Cu2+ (activates at 1-10 mM) [Rungsaeng 2013]; Fe2+ (activates at 1 mM, inhibits at 10 mM) [Rungsaeng 2013]; Hg2+ (activates at 1 mM, complete inhibition at 5-10 mM) [Rungsaeng 2013]; Mg2+ (activates at 1 mM, inhibits at 10 mM) [Rungsaeng 2013]; Mn2+ (activates at 1-10 mM) [Rungsaeng 2013]; Zn2+ (activates at 1 mM, inhibits at 10 mM) [Rungsaeng 2013]; Ca2+ (activates) [Gagaoua 2015]; K+ (activates) [Gagaoua 2015]; the purified enzyme is highly stable against numerous metal ions [Gagaoua 2015]; Na+ (activates) [Gagaoua 2015]
Activators (+) in Zingiber officinale: ascorbic acid [Nafi 2013]; cysteine [Nafi 2013]; EDTA [Nafi 2013]; SDS [Nafi 2013]; no activating or inhibitory, but a stabilizing effect by EDTA [Nafi 2014]; SDS (enhances by 27.4% at 0.25 mM) [Nafi 2014]
Inhibitors (-) in Zingiber officinale: iodoacetic acid [Laursen 2004]; mercurial [Laursen 2004]; EDTA (about 60% inhibition at 1-10 mM) [Rungsaeng 2013]; Fe2+ (activates at 1 mM, inhibits at 10 mM) [Rungsaeng 2013]; Hg2+ (activates at 1 mM, complete inhibition at 5-10 mM) [Rungsaeng 2013]; Mg2+ (activates at 1 mM, inhibits at 10 mM) [Rungsaeng 2013]; Zn2+ (activates at 1 mM, inhibits at 10 mM) [Rungsaeng 2013]; 4-chloromercuribenzoate [Nafi 2013]; Cu2+ (complete inhibition) [Nafi 2013, Gagaoua 2015]; Hg2+ (complete inhibition) [Nafi 2013, Gagaoua 2015, Nafi 2014]; iodoacetamide [Nafi 2013]; NEM (strong inhibition) [Nafi 2013, Nafi 2014]; o-phenanthroline [Nafi 2013, Nafi 2014]; PMSF [Nafi 2013, Nafi 2014]; trans-epoxysuccinyl-L-leucylamido(4-guanidino)butane [Nafi 2013]; Tween 20 [Nafi 2013, Nafi 2014]; Tween 80 [Nafi 2013, Nafi 2014]; Cd2+ (strong inhibition) [Gagaoua 2015]; Co2+ (slight inhibition) [Gagaoua 2015]; Mn2+ (slight inhibition) [Gagaoua 2015]; Zn2+ (slight inhibition) [Gagaoua 2015]; Al3+ (slight inhibition) [Nafi 2014]; Ba2+ (slight inhibition) [Nafi 2014]; Ca2+ (slight inhibition) [Nafi 2014]; Co2+ [Nafi 2014]; Cu2+ (strong inhibition) [Nafi 2014]; Li+ [Nafi 2014]; Mg2+ (slight inhibition) [Nafi 2014]; no activating or inhibitory, but a stabilizing effect by EDTA, no inhibition by K+ and Na+ [Nafi 2014]; Zn2+ [Nafi 2014]
KM in Zingiber officinale: Km and Vmax values are 0.21 mg/ml and 34.48 mg/m/min, respectively, with substrate azocasein [Nafi 2014]; for casein (Km value is 0.446 mg/ml, pH 7.0, 40°C) [Gagaoua 2016]
Specific activity in Zingiber officinale: 27.6 µmol/min/mg (purified native enzyme, substrate azocasein, pH 7.0, 60°C) [Nafi 2013]; 0.005 µmol/min/mg (purified native enzyme, substrate bovine casein, pH 7.0, 40°C) [Gagaoua 2015]; 3573 µmol/min/mg (pH not specified in the publication, temperature not specified in the publication) [Balaraman 2019]
Function in Zingiber officinale: evolution (the enzyme has sequence similarity with zingipain-1 from Zingiber officinalis) [Rungsaeng 2013]; the enzyme has cysteine protease activity, but also a significant acetylcholinesterase inhibitor activity exhibiting noncompetitive inhibition of acetylcholinesterase for the hydrolysis of acetylthiocholine iodide with a Ki value of 9.31 mg/ml., overview [Rungsaeng 2013]
Source tissue in Zingiber officinale: root [Choi K.H.; Laursen R.A. 2000]; rhizome [Laursen 2004, Adulyatham 2005, Rungsaeng 2013, Nafi 2013, Gagaoua 2015, Nafi 2014]
Post-translational modification in Zingiber officinale: glycoprotein (Asn99 and Asn156 are occupied by the glycans (Man)3(xyl)1(Fuc)1(GlcNAc)2 and (Man)3(Xyl)1(Fuc)1(GlcNAc)3 in a ratio of 7:1. Both glycan s are xylose containing biantennary complex types that share the common core structural unit, Man1-6(Man1-3)(Xyl1-2)Man1-4GlcNAc1-4(Fuc1-3)GlcNAc) [Choi K.H.; Laursen R.A. 2000]; glycoprotein (two N-linked oligosaccharide chains, 8% by weight, at Asn99 and Asn156) [Choi 1999]
Subunits in Zingiber officinale: monomer (1 * 33500, SDS-PAGE) [Rungsaeng 2013]; monomer (1 * 33800, SDS-PAGE) [Gagaoua 2015]
Molecular weight in Zingiber officinale: 34800 Da (SDS-PAGE) [Adulyatham 2005]; 33500 Da (native PAGE) [Rungsaeng 2013]; 33800 Da (native PAGE) [Gagaoua 2015]
pH optimum in Zingiber officinale: 6-7 [Adulyatham 2005]; 4.5 (assay at) [Rungsaeng 2013]; 6-8 [Nafi 2013, Nafi 2014]; 7 (broad optimum at pH 6.0-7.5) [Gagaoua 2015]
pH range in Zingiber officinale: 6-8 [Adulyatham 2005]; 5-9.5 (activity range, profile overview) [Nafi 2013]; 4-8.5 (activity range, profile overview) [Gagaoua 2015]; 4.5-9.5 (activity range, profile overview) [Nafi 2014]
Temperature optimum in Zingiber officinale: 37 °C (assay at) [Rungsaeng 2013]; 60 °C [Nafi 2013, Gagaoua 2015, Nafi 2014]
Temperature range in Zingiber officinale: 20-80 °C (activity range, profile overview) [Nafi 2013]; 25-80 °C (activity range, profile overview) [Nafi 2014]
pI in Zingiber officinale: 4.38 (isoelectric focussing) [Gagaoua 2015]
pH stability in Zingiber officinale: 2-12 (purified native enzyme, at least 120 min, stable) [Rungsaeng 2013]
Thermal stability in Zingiber officinale: 5 °C (half-life of 2.1 d decreasing to 20 min at 30°C, addition of ascorbate increases the half-time to 20 d, acetone powder preperations from ginger yielded a half-time of 18 months) [Adulyatham 2005]; -20-60 °C (purified native enzyme, at least 120 min, stable) [Rungsaeng 2013]; 40-65 °C (purified native enzyme, pH 7.0, 2 h, stable) [Gagaoua 2015]
Stability in Zingiber officinale: ascorbic acid, EDTA, and cysteine stabilize the purified enzyme [Nafi 2013, Nafi 2014]; pH 7.0, potassium phosphate buffer and 10 mM cysteine in combination with 5 mM EDTA as stabilizer are most effective conditions during enzyme extraction [Nafi 2014]
Storage in Zingiber officinale: -20-60, purified native enzyme, at least 120 min, stable [Rungsaeng 2013]; 4°C, more than half of the initial activity is lost after 1 day of storage and after 4 days of storage, only 10.4% of the initial activity remain [Nafi 2013]; ?20°C, purified lyophilized enzyme, retains activity for 22 months [Nafi 2014]
Crystal structure in Zingiber officinale: vapor difusion method with hanging-drop geometry [Choi 1999]; at 2.1 A resolution [Laursen 2004]
Purification in Zingiber officinale: partially purified 252fold with a recovery of 61%, ion exchange chromatography [Adulyatham 2005]; native enzyme from rhizomes by saturation ammonium sulfate fractionation and anion exchange chromatography to homogeneity [Rungsaeng 2013]; native enzyme from rhizomes by ammonium sulfate fractionation and dialysis [Nafi 2013]; native enzyme 14.91fold from rhizomes by ammonium sulfate fractionation, tert-butanol precipitation at 25°C and pH 7.0 using the interfacial precipitateand the aqueous phase, and ultrafiltration, method optimization [Gagaoua 2015]; purification via a three-phase partitioning system [Gagaoua 2016]; ultrasonic-assisted liquid-liquid microextraction of the proteases from ginger and sodom apple using natural deep eutectic solvents, NADES. Selective partitioning of NADES-assisted microextraction yields more protease in NADES-enriched top phase. Maximum yield is achieved with 25% (v/v) of NADES, 15% (w/v) of source concentration and ultrasound temperature and time as 35°C and 10 min, respectively [Balaraman 2019]
Application in Zingiber officinale: nutrition (meat tenderizing agent, stability of the enzyme can be greatly improved, increasing its attractiveness as a commercial product) [Adulyatham 2005]; food industry (application of enzyme in food industry for cheese-making or meat tenderization. Optimization of purification protocol via three-phase partitioning system) [Gagaoua 2016]; food industry (zingipain can hydrolyze the gelatin from fish skin to peptides with low average molecular weights (below 690 Da) more efficiently than that from pig skin, pig bone and bovine skin. All gelatin hydrolysates show higher antioxidative activities than non-hydrolysed gelatins. Fish skin gelatin hydrolysate obtained using ginger protease exhibits the highest degree of hydrolysis (13.08%) and antioxidant activity towards 2,2-diphenyl-1-picrylhydrazyl (DPPH) radical (97.21%) and lipid peroxidation (48.46%)) [Zheng 2018]
Names used in Zingiber officinale: ginger protease II [Laursen 2004]; GP-II [Laursen 2004]; ginger protease [Adulyatham 2005, Rungsaeng 2013, Nafi 2013]; zingibain [Adulyatham 2005, Gagaoua 2015]; Bgp [Nafi 2014]

Protein in Zingiber ottensii: studied in [Karnchanatat 2011]
Substrates and products in Zingiber ottensii: azocasein + H2O -> ? [Karnchanatat 2011]
Function in Zingiber ottensii: physiological function (zingipain shows antiproliferative activities against fungi, i.e. Fusarium oxysporum, Exserohilum turicicum, and Collectotrichum cassicola, and human malignant cell lines, e.g. Hep-G2 and SW-620, although not against bacterial cells) [Karnchanatat 2011]
Source tissue in Zingiber ottensii: rhizome [Karnchanatat 2011]
Subunits in Zingiber ottensii: x * 13800 + x * 15200 + x * 32500, SDS-PAGE [Karnchanatat 2011]
Molecular weight in Zingiber ottensii: 13800 Da (x * 13800 + x * 15200 + x * 32500, SDS-PAGE) [Karnchanatat 2011]; 15200 Da (x * 13800 + x * 15200 + x * 32500, SDS-PAGE) [Karnchanatat 2011]; 32500 Da (x * 13800 + x * 15200 + x * 32500, SDS-PAGE) [Karnchanatat 2011]
Purification in Zingiber ottensii: native enzyme from rhizomes by ammonium sulfate fractionation, anion exchange chromatography, SDS-PAGE, and gel filtration [Karnchanatat 2011]
Names used in Zingiber ottensii: F50 [Karnchanatat 2011]

Protein in Zingiber ottensii Valeton: studied in [Karnchanatat 2011]
Substrates and products in Zingiber ottensii Valeton: azocasein + H2O -> ? [Karnchanatat 2011]

References:
[Choi K.H.; Laursen R.A. 2000] Choi K.H.; Laursen R.A. Amino-acid sequence and glycan structures of cysteine proteases with proline specificity from ginger rhizome Zingiber officinale (2000), Eur. J. Biochem., 267, 1516-1526.
[Choi 1999] Choi, K.H.; Laursen, R.A.; Allen, K.N. The 2.1 A structure of a cysteine protease with proline specificity from ginger rhizome, Zingiber officinale (1999), Biochemistry, 38, 11624-11633.
[Dai 2003] Dai, Jingquan; Huang, Xuesong Purification of ginger protease (2003), Food College, Shandong Agricultural University, Tai'an, Peop. Rep. China. Shipin Kexue (Beijing, China), 24, 73-79.
[Laursen 2004] Laursen, R.A. Zingiber cysteine proteinases (2004), Handbook of Proteolytic Enzymes (Barrett, A.J., Rawlings, N.D., Woessner, J.F., eds), 2, 1151-1152.
[Adulyatham 2005] Adulyatham, P.; Owusu-Apenten, R. Stabilization and partial purification of a protease from ginger rhizome (Zingiber offinale Roscoe) (2005), J. Food Sci., 70, C231-C234.
[Karnchanatat 2011] Karnchanatat, A.; Tiengburanatam, N.; Boonmee, A.; Puthong, S.; Sangvanich, P. Zingipain, A cysteine protease from Zingiber ottensii Valeton rhizomes with antiproliferative activities against fungi and human malignant cell lines (2011), Prep. Biochem. Biotechnol., 41, 138-153.
[Rungsaeng 2013] Rungsaeng, P.; Sangvanich, P.; Karnchanatat, A. Zingipain, a ginger protease with acetylcholinesterase inhibitory activity (2013), Appl. Biochem. Biotechnol., 170, 934-950.
[Nafi 2013] Nafi, A., Foo, H. L., Jamilah, B., Ghazali. H. M. Properties of proteolytic enzyme from ginger (Zingiber officinale Roscoe) (2013), Int. Food Res. J., 20, 363-368.
[Gagaoua 2015] Gagaoua, M.; Hoggas,N.; Hafid, K. Three phase partitioning of zingibain, a milk-clotting enzyme from Zingiber officinale Roscoe rhizomes (2015), Int. J. Biol. Macromol., 73, 245-252.
[Nafi 2014] Nafi, A.; Hooi Ling, F.; Bakar, J.; Ghazali, H.M. Partial characterization of an enzymatic Extract from Bentong Ginger (Zingiber officinale var. Bentong) (2014), Molecules, 19, 12336-12348.
[Gagaoua 2016] Gagaoua, M.; Hafid, K.; Hoggas, N. Data in support of three phase partitioning of zingibain, a milk-clotting enzyme from Zingiber officinale Roscoe rhizomes (2016), Data Brief, 6, 634-639 .
[Zheng 2018] Zheng, L.; Yu, H.; Wei, H.; Xing, Q.; Zou, Y.; Zhou, Y.; Peng, J. Antioxidative peptides of hydrolysate prepared from fish skin gelatin using ginger protease activate antioxidant response element-mediated gene transcription in IPEC-J2 cells (2018), J. Funct. Foods, 51, 104-112 .
[Balaraman 2019] Balaraman, H.; Rathnasamy, S. Selective purification of protease from ginger and sodom apple by ultrasound assisted liquid-liquid microextraction using natural deep eutectic solvent (2019), Microchem. J., 150, 104132 .